Caption: Network of canonical signaling pathways that are individually associated with CpG-ODN responsiveness, host gene coexpression modules, and microbial community features. An integrated approach was used to identify common canonical pathways (light blue circles) enriched from the following three paired datasets obtained from patients with IPF in the COMET-IPF study: (1) fibroblast response to CpG-ODN, (2) microbial diversity indices and OTUs, and (3) WGCNA host gene coexpression modules. Up-regulated genes between cases with CpG-ODN response and CpG-ODN nonresponse were subjected to Ingenuity Pathway Analysis with a criterion of FDR less than 0.01 to identify 22 significantly CpG-ODN response–associated canonical pathways. These 22 pathways were then matched to the canonical pathways associated with 10 host gene coexpression modules (gray squares) from PBMC microarray and microbial diversity indices and OTUs (purple diamonds) from bacterial 16S ribosomal RNA sequencing (Tables E2 and E4, respectively). Fourteen pathways (light blue circles) were shared among CpG-ODN response (yellow hexagon), microbial features (purple diamonds), and host gene coexpression modules (gray squares). The red and green edges represent positive and negative associations between nodes, respectively. Gray edges represent both positive and negative associations between nodes. The width of the edge is proportional to the value of −log P value (i.e., thicker edge is more significant). COMET-IPF = Correlating Outcomes with Biochemical Markers to Estimate Time-progression in Idiopathic Pulmonary Fibrosis; FDR = false discovery rate; iNOS = inducible nitric oxide synthase; IPF = idiopathic pulmonary fibrosis; NF-κB = nuclear factor-κB; ODN = oligodeoxynucleotide; OTU = operational taxonomic unit; PBMC = peripheral blood mononuclear cell; PKR = protein kinase R; PPAR = peroxisome proliferator–activated receptor; TNFR2 = tumor necrosis factor receptor 2; WGCNA = weighted gene coexpression network analysis R software package.
Paper: Microbes Are Associated with Host Innate Immune Response in Idiopathic Pulmonary Fibrosis. Yong Huang, et al. Am J Respir Crit Care Med. 2017 Jul 15;196(2):208-219. PMC5519968, F3
Pathway figure: Network of canonical signaling pathways that are individually associated with CpG-ODN responsiveness, host gene coexpression modules, and microbial community features
